Neotigogenin
KEGG compound C16819
Also called: (3beta,5alpha,25S)-Spirostan-3-ol

Properties
- Formula: C27H44O3
- Exact mass: 416.3290
- Mol weight: 416.64

Classification
- Lipids > ST  Sterol lipids > ST01 Sterols > ST0108 Spirostanols and derivatives
- Phytochemical compounds > Terpenoids > Steroids > Spirostan

Cross-references
- CAS: 470-01-9
- PubChem: 96023343
- ChEBI: 80752
- LIPIDMAPS: LMST01080019
- J-GLOBAL: J5.934J
